# CYBA
Type: protein
Organism: Homo sapiens
Identifier: P13498
Protein name: Cytochrome b-245 light chain

Curated causal relations that act on it:
NCF1 (Neutrophil cytosol factor 1) up-regulates the activity of CYBA by binding.
  Evidence (PMID 12672956; Homo sapiens): Stimulus-induced phosphorylation of p47phox causes a conformational change, by which both PX and SH3 domains become accessible to their membranous targets, phosphoinositides and p22phox, respectively. Cooperation of these two interactions, each being indispensable, enables p47phox to form a stable complex with cytochrome b558 (composed of the two subunit gp91phox and p22phox), leading to activation of the phagocyte NADPH oxidase.

PRKCA (Protein kinase C alpha type) up-regulates CYBA by phosphorylation at Thr147 (ERPQIGGtIKQPPSN).
  Evidence (PMID 19948736; in vitro): Phosphorylation of p22phox on threonine 147 enhances NADPH oxidase activity by promoting p47phox binding.   Threonine 147 of p22phox Is Phosphorylated by PKC-α and PKC-δ in Vitro

PRKCD (Protein kinase C delta type) up-regulates CYBA by phosphorylation at Thr147 (ERPQIGGtIKQPPSN).
  Evidence (PMID 19948736; in vitro): Phosphorylation of p22phox on threonine 147 enhances NADPH oxidase activity by promoting p47phox binding.   Threonine 147 of p22phox Is Phosphorylated by PKC-α and PKC-δ in Vitro